Organism: Shewanella baltica (strain OS155 / ATCC BAA-1091)

Member: Formate--tetrahydrofolate ligase, gene fhs (Sbal_0520), UniProt A3CZY6, EC 6.3.4.3
  (6S)-5,6,7,8-tetrahydrofolate + formate + ATP = (6R)-10-formyltetrahydrofolate + ADP + phosphate [RHEA:20221]
  Evidence for the pathway: by sequence model
Member: Bifunctional protein FolD, gene folD (Sbal_1602), UniProt A3D303, EC 1.5.1.5, 3.5.4.9
  (6R)-5,10-methylene-5,6,7,8-tetrahydrofolate + NADP(+) = (6R)-5,10-methenyltetrahydrofolate + NADPH [RHEA:22812]
  (6R)-5,10-methenyltetrahydrofolate + H2O = (6R)-10-formyltetrahydrofolate + H(+) [RHEA:23700]
  Evidence for the pathway: by sequence model
Member: Serine hydroxymethyltransferase, gene glyA (Sbal_3162), UniProt A3D7D0, EC 2.1.2.1
  (6R)-5,10-methylene-5,6,7,8-tetrahydrofolate + glycine + H2O = (6S)-5,6,7,8-tetrahydrofolate + L-serine [RHEA:15481]
  Cofactors: pyridoxal 5'-phosphate
  Location: Cytoplasm
  Function: Catalyzes the reversible interconversion of serine and glycine with tetrahydrofolate (THF) serving as the one-carbon carrier. This reaction serves as the major source of one-carbon groups required for the biosynthesis of purines, thymidylate, methionine, and other important biomolecules. Also exhibits THF-independent aldolase activity toward beta-hydroxyamino acids, producing glycine and aldehydes, via a retro-aldol mechanism.
  Evidence for the pathway: by sequence model

Pathway: tetrahydrofolate interconversion (one-carbon metabolism) in Shewanella baltica (strain OS155 / ATCC BAA-1091).
